Target: GPR3
Class: G protein-coupled receptor
Family: Class A Orphans with emerging pharmacology
Genes: human GPR3; mouse Gpr3; rat Gpr3

Ligands:
Endogenous: sphingosine 1-phosphate (agonist, full agonist; pEC50 7.1-7.7; human; PMID 12220620)
RTI-19318-32 (agonist; pEC50 6.6; human; PMID 37541631)
diphenyleneiodonium chloride (agonist, full agonist; pEC50 6.0; human; PMID 24633425)
AF64394 (allosteric modulator, negative, selective; pIC50 7.3; human; PMID 25442311)